iAM_Pk459: Transport, chloroplast
Organism: Plasmodium knowlesi strain H
17 reactions and 2 genes.
The model file names no subsystems; reactions are grouped by the subsystem or pathway that their identifiers have in BiGG, VMH, KEGG or MetaCyc, so a group may be only a fragment of its pathway.

1. S-adenosyl methionine transport from the cytosol to the plastid (AMETt_h)
   S-Adenosyl-L-methionine [cytosol] <-> S-Adenosyl-L-methionine [chloroplast]

2. Dimethylallyl-diphosphate transport (DMPPth)
   Dimethylallyl diphosphate [chloroplast] <-> Dimethylallyl diphosphate [cytosol]

3. H2O transport, chloroplast (H2Oth)
   H2O [cytosol] <-> H2O [chloroplast]

4. Fatty acid transport (16:0) (FA160h)
   Hexadecanoate (n-C16:0) [chloroplast] <-> Hexadecanoate (n-C16:0) [cytosol]

5. Nadh transport, chloroplast (NADHth)
   NADH [cytosol] -> NADH [chloroplast]

6. NADPH transport (NADPHth)
   NADPH [chloroplast] <-> NADPH [cytosol]

7. NADP transport  by free diffusion, chloroplast (NADPth)
   NADP+ [cytosol] <-> NADP+ [chloroplast]

8. Nad transport, chloroplast (NADth)
   NAD+ [cytosol] <-> NAD+ [chloroplast]

9. O2 transport (diffusion), chloroplast (O2thr)
   O2 [cytosol] <-> O2 [chloroplast]

10. CMP transport via diffusion, chloroplast (CMPth)
   CMP [cytosol] <-> CMP [chloroplast]

11. CO2 chloroplast transport (CO2th)
   CO2 [cytosol] <-> CO2 [chloroplast]

12. CoA transporter, chloroplast (COAth)
   CoA [cytosol] <-> CoA [chloroplast]

13. Coproporphyrinogen III transport from the cytosol to the chloroplast (CPPPG3t_h)
   Coproporphyrinogen III [cytosol] <-> Coproporphyrinogen III [chloroplast]

14. CTP transport via diffusion, chloroplast (CTPth)
   CTP [cytosol] <-> CTP [chloroplast]

15. Glyceraldehyde 3-phosphate transport via triose-phosphate translocator (from chloroplast) (G3P_pi_thr)
   Glyceraldehyde 3-phosphate [cytosol] + Phosphate [chloroplast] <-> Glyceraldehyde 3-phosphate [chloroplast] + Phosphate [cytosol]
   Genes: PKNH_1002500 and PKNH_1025300

16. Isopentenyl-diphosphate transport (IPDPth)
   Isopentenyl diphosphate [chloroplast] <-> Isopentenyl diphosphate [cytosol]

17. Phosphoenolpyruvate:Pi antiporter, chloroplast (PEPPIth)
   Phosphoenolpyruvate [cytosol] + Phosphate [chloroplast] <-> Phosphoenolpyruvate [chloroplast] + Phosphate [cytosol]
   Genes: PKNH_1002500 and PKNH_1025300

Genes: PKNH_1002500, PKNH_1025300